SynGO synapse annotation of Thor
Organism: Drosophila melanogaster
Type: Gene Ontology causal activity model
Rationale: The figure show that Drosophila 4E-BP regulates synaptic properties of the NMJ; precisely, knockdown of 4eBP (Thor) in motor neuron reduced the presynaptic release of neurotransmitter. 2/10/2017 Pim - Fig.2 shows the involvement of a Insulin->Tor pathway that regulates SV release. In subsequence figures the authors shows that this is via a nuclear mechanism that reslts in translational regulation of Complexin. Moreover, the 4E-BP protein is a known translational regulator. Together this shows that the effect of tor on SV release is indirectly via regulation of translation.. Experimental description: w1118 as wild-type strain
Gene products: Thor

Annotated activities:
1. activity of Thor [PMID 27525480]
   part of: regulation of translation at presynapse, modulating synaptic transmission (occurs in neuromuscular junction) [PMID 27525480]

2. activity of Thor [PMID 27525480]
   part of: regulation of translation at presynapse, modulating synaptic transmission (occurs in glutamatergic synapse) [PMID 27525480]